A compound

[Properties]
* Formula: C17H22NO4
* Exact mass: 304.1549
* Mol weight: 304.36

[Classification]
* Phytochemical compounds > Alkaloids > Alkaloids derived from tryptophan and anthranilic acid > Quinoline alkaloids

Name of this compound: Balfourodinium
KEGG compound C10648

[Cross-references]
* CAS: 38487-24-0
* PubChem: 12831
* ChEBI: 2986
* KNApSAcK: C00002141
* NIKKAJI: J1.849.923A
